Automatic matches of the figure's words to Homo sapiens gene names (unchecked): SMAD3, NLK, SKP2, MDM2, PTEN, INS, INSR, BNIP3, ATG12, USP7, ATM, CDK2, STAT3, KLF2, FOXG1, GRB2, RAC1, SYK, CD19, PCLO, CD37, MTOR, RHEB, TSC2, BAD, RXRA

Caption: Annotated map of the target genes related to β-sitosterol in VR on RA-related signaling pathways. (A) FoxO signaling pathway. (B) PI3K/AKT signaling pathway
Paper: Systematic pharmacology-based strategy to investigate the mechanism of beta-sitosterol for the treatment of rheumarthritis. Xiaodong Wang, et al. Front Genet. 2024;15(NA). PMC11652534, F3
Pathway figure: Annotated map of the target genes related to Beta-sitosterol in VR on RA-related signaling pathways
